EC 2.5.1.65: O-phosphoserine sulfhydrylase (BRENDA) (part 2 of 2)
Reaction: O-phospho-L-serine + hydrogen sulfide = L-cysteine + phosphate

Protein in Mycobacterium tuberculosis H37Rv: cysM (P9WP53) [Agren 2008]; cysK2 (Q79FV4) (gene cysK2 or Rv0848) [Steiner 2014]
Natural substrates and products in Mycobacterium tuberculosis H37Rv: enzyme is involved in an O-phosphoserine based cysteine biosynthesis pathway in Mycobacterium tuberculosis that is independent of both O-acetylserine and the sulphate reduction pathway [Agren 2008]; O-phospho-L-serine + hydrogen sulfide -> L-cysteine + phosphate [Agren 2008]; O-phospho-L-serine + thiosulfate -> S-sulfocysteine + phosphate (CysK2 utilizes O-phospho-L-serine and thiosulfate as acceptor and preferred sulfur donor substrates in a pyridoxal 5'-phosphate-dependent reaction resulting in the formation of S-sulfocysteine) [Steiner 2014]
Substrates and products in Mycobacterium tuberculosis H37Rv: O-acetylserine is not a substrate. Enzyme does not catalyze the reaction of EC 2.5.1.47, O-acetylserine sulfhydrolases [Agren 2008]; the enzyme uses a mechanism via a central aminoacrylate intermediate that is similar to that of other members of this pyridoxal 5'-phosphate-dependent enzyme family. Enzyme CysK2 does not utilize thiocarboxylated CysO as a sulfur donor but accepts thiosulfate and sulfide as donor substrates, the specificity constant kcat/Km of CysK2 for thiosulfate is 40fold higher than for sulfide, suggesting an annotation as S-sulfocysteine synthase. No significant activity with O-acetyl-L-serine, Asp, Val, Gln, Glu, Ser, Asn, Cys, Ser, Leu, homocysteine, ketoacids such as pyruvate and 2-oxoglutarate, amino acid precursors like 3-phosphoglycerate and succinate, and derivatives like N-acetylcysteine and diaminopimelic acid [Steiner 2014]; O-phospho-L-serine + thiosulfate -> S-sulfocysteine + phosphate [Steiner 2014]

Protein in Aeropyrum pernix DSM 11879: cysO (Q9YBL2) [Nakamura 2015, Takeda 2016]
Natural substrates and products in Aeropyrum pernix DSM 11879: O-phospho-L-serine + hydrogen sulfide -> L-cysteine + phosphate [Nakamura 2015, Takeda 2016]
Substrates and products in Aeropyrum pernix DSM 11879: OPSS is able to catalyze the synthetic reactions of various unnatural amino acids from OPS and nucleophiles that can substitute for sulfide [Nakamura 2015]; O-phospho-L-serine + hydrogen sulfide -> L-cysteine + phosphate (residue Arg297 near the entrance of the active site and is important for O-phospho-L-serine substrate recognition) [Nakamura 2015]; the enzyme is also active with O-acetyl-L-serine, cf. EC 2.5.1.47. When other nucleophiles are used instead of sulfide, enzyme ApOPSS produces the corresponding non-natural amino acid, when thiosulfate is used as nucleophile, for example, S-sulfocysteine is produced. In absence of sulfide, the primary substrate reacts with to pyridoxal 5'-phosphate in enzyme OPSS to yield an alpha-aminoacrylate intermediate, which is formed through an external Schiff base with the elimination of phosphate or acetate, the intermediate is finally degraded to pyruvate and pyridoxal 5'-phosphate by a water molecule without a nucleophile [Takeda 2016]; O-acetyl-L-serine + hydrogen sulfide -> L-cysteine + acetate (low activity) [Takeda 2016]; O-phospho-L-serine + hydrogen sulfide -> L-cysteine + phosphate (best substrate) [Takeda 2016]; O-phospho-L-serine + thiosulfate -> S-sulfocysteine + phosphate [Takeda 2016]

References:
[Agren 2008] Agren, D.; Schnell, R.; Oehlmann, W.; Singh, M.; Schneider, G. Cysteine synthase (CYSM) of Mycobacterium tuberculosis is an O-phosphoserine sulfhydrylase: Evidence for an alternative cysteine biosynthesis pathway in mycobacteria (2008), J. Biol. Chem., 283, 31567-31574.
[Nakamura 2015] Nakamura, T.; Asai, S.; Nakata, K.; Kunimoto, K.; Oguri, M.; Ishikawa, K. Thermostability and reactivity in organic solvent of O-phospho-L-serine sulfhydrylase from hyperthermophilic archaeon Aeropyrum pernix K1 (2015), Biosci. Biotechnol. Biochem., 79, 1280-1286.
[Takeda 2016] Takeda, E.; Kunimoto, K.; Kawai, Y.; Kataoka, M.; Ishikawa, K.; Nakamura, T. Role of F225 in O-phosphoserine sulfhydrylase from Aeropyrum pernix K1 (2016), Extremophiles, 20, 733-745.
[Steiner 2014] Steiner, E.M.; Boeth, D.; Loessl, P.; Vilaplana, F.; Schnell, R.; Schneider, G. CysK2 from Mycobacterium tuberculosis is an O-phospho-L-serine-dependent S-sulfocysteine synthase (2014), J. Bacteriol., 196, 3410-3420.